Pathway figure: Gene Expression and Functional Annotation of the Human and Mouse Choroid Plexus Epithelium
Paper: Gene Expression and Functional Annotation of the Human and Mouse Choroid Plexus Epithelium. Sarah F. Janssen, et al. PLoS One. 2013;8(12):e83345. PMC3877019, F4

Caption: This is one of the canonical pathways that contained statistically significantly more genes than expected by chance in the group of genes that are highly expressed in the mouse CPE. Gray fields indicate their presence in the “Mouse High CPE expression sub-dataset (>90th P)”; uncolored genes are added by the Ingenuity software to show the entire standard pathway. Solid lines between molecules indicate direct physical relationships between molecules (such as regulating and interacting protein domains). Abbreviations of gene names are according to standard abbreviations used in GenBank. As shown, the majority of genes of this pathway are highly expressed in the mouse CPE.
